Type: synthetic organic

Targets:
1. receptor interacting serine/threonine kinase 2 [Ripk2] (inhibitor, inhibition; pIC50 8.7; rat; PMID 27109867)
2. receptor interacting serine/threonine kinase 2 [RIPK2] (inhibitor, inhibition, selective; pIC50 8.3; human; PMID 27109867)

Ligand: GSK583